Organism: Homo sapiens

Ligands in cell-cell communication lists:
1. PDYN (Proenkephalin-B): listed by Baccin 2019 (via LIANA), CellChatDB (via LIANA), CellChatDB v2, CellPhoneDB v5, CellTalkDB, Cellinker (via LIANA), ConnectomeDB2025, EMBRACE (via LIANA), Guide to Pharmacology (via LIANA), LIANA consensus, LRdb, NeuronChatDB, NicheNet v1, NicheNet v2, OmniPath ligrecextra, Pavlicev 2017, Ramilowski 2015, connectomeDB2020, iTALK; OPIOID signalling; secreted signaling; KEGG: hsa04080; Signaling by Opioid; ligand-receptor; Neuropeptide; secreted ligand; literature supported; stimulation; PMID 7869844, 8170987, 7624359, 9686407, 9262330, 1967312, 39009835, 36638794, 17503481, 37285260
2. POMC (Pro-opiomelanocortin): listed by Baccin 2019 (via LIANA), CellChatDB (via LIANA), CellChatDB v2, CellTalkDB, Cellinker (via LIANA), ConnectomeDB2025, EMBRACE (via LIANA), Guide to Pharmacology (via LIANA), HPMR (via LIANA), LIANA consensus, LRdb, NicheNet v1, NicheNet v2, OmniPath ligrecextra, Pavlicev 2017, Ramilowski 2015, connectomeDB2020, iTALK; OPIOID signalling; secreted signaling; KEGG: hsa04080; secreted ligand; inferred from the human pair; literature supported; stimulation; PMID 8624732, 9686407, 7624359, 29934561, 34724150
3. PENK (Proenkephalin-A): listed by CellChatDB (via LIANA), CellChatDB v2, CellPhoneDB v5, CellTalkDB, ConnectomeDB2025, EMBRACE (via LIANA), LIANA consensus, LRdb, NicheNet v1, NicheNet v2, OmniPath ligrecextra, Pavlicev 2017, Ramilowski 2015, iTALK; OPIOID signalling; secreted signaling; KEGG: hsa04080; Signaling by Opioid; ligand-receptor; inferred from the human pair; putative; stimulation; PMID 32196115, 8624732, 15082510
4. b-Endorphin (made or released through POMC): listed by CellChatDB v2, CellPhoneDB v5; OPIOID signalling; non-protein signaling; Signaling by Proopiomelanocortin; ligand-receptor; PMID 29934561, 34724150
5. (-)-Morphine: listed by MetaLinksDB; metabolite binding; score 999; metabolite activation
6. 2-Arachidonyl Glycerol ether: listed by MetaLinksDB; metabolite binding; score 205
7. AGT (Angiotensinogen): listed by NicheNet v1; predicted
8. ANXA1 (Annexin A1): listed by NicheNet v1; predicted
9. APLN (Apelin): listed by NicheNet v1; predicted
10. APP (Amyloid-beta precursor protein): listed by NicheNet v1; predicted
11. Acetaldehyde: listed by MetaLinksDB; metabolite binding; score 377
12. Acetylcholine: listed by MetaLinksDB; metabolite activation; score 951
13. Adenosine: listed by MetaLinksDB; metabolite binding; score 935
14. Alfentanil: listed by MetaLinksDB; metabolite binding; score 414
15. Amitriptyline: listed by MetaLinksDB; metabolite binding; score 852; metabolite activation
16. Amoxapine: listed by MetaLinksDB; metabolite binding; score 214
17. Amphetamine: listed by MetaLinksDB; metabolite binding; score 604
18. Anandamide: listed by MetaLinksDB; metabolite binding; score 347
19. C3 (Complement C3): listed by NicheNet v1; predicted
20. C5 (Complement C5): listed by NicheNet v1; predicted
21. CCL19 (C-C motif chemokine 19): listed by NicheNet v1; predicted
22. CCL20 (C-C motif chemokine 20): listed by NicheNet v1; predicted
23. CCL21 (C-C motif chemokine 21): listed by NicheNet v1; predicted
24. CCL25 (C-C motif chemokine 25): listed by NicheNet v1; predicted
25. CCL27 (C-C motif chemokine 27): listed by NicheNet v1; predicted
26. CCL28 (C-C motif chemokine 28): listed by NicheNet v1; predicted
27. CCL5 (C-C motif chemokine 5): listed by NicheNet v1; predicted
28. CORT (Cortistatin): listed by NicheNet v1; predicted
29. CXCL10 (C-X-C motif chemokine 10): listed by NicheNet v1; predicted
30. CXCL11 (C-X-C motif chemokine 11): listed by NicheNet v1; predicted
31. CXCL12 (Stromal cell-derived factor 1): listed by NicheNet v1; predicted
32. CXCL13 (C-X-C motif chemokine 13): listed by NicheNet v1; predicted
33. CXCL16 (C-X-C motif chemokine 16): listed by NicheNet v1; predicted
34. CXCL2 (C-X-C motif chemokine 2): listed by NicheNet v1; predicted
35. CXCL3 (C-X-C motif chemokine 3): listed by NicheNet v1; predicted
36. CXCL5 (C-X-C motif chemokine 5): listed by NicheNet v1; predicted
37. CXCL6 (C-X-C motif chemokine 6): listed by NicheNet v1; predicted
38. CXCL9 (C-X-C motif chemokine 9): listed by NicheNet v1; predicted
39. Carvedilol: listed by MetaLinksDB; metabolite binding; score 274
40. Chloride ion: listed by MetaLinksDB; metabolite binding; score 855; metabolite activation
41. Chlorpromazine: listed by MetaLinksDB; metabolite binding; score 320
42. Ciprofloxacin: listed by MetaLinksDB; metabolite binding; score 282
43. Clenbuterol: listed by MetaLinksDB; metabolite binding; score 276
44. Cocaine: listed by MetaLinksDB; metabolite inhibition; score 996; metabolite activation
45. Cyclohexylamine: listed by MetaLinksDB; metabolite binding; score 307
46. D-Mannose: listed by MetaLinksDB; metabolite binding; score 322
47. Desipramine: listed by MetaLinksDB; metabolite binding; score 391
48. Dopamine: listed by MetaLinksDB; metabolite binding; score 982
49. GAL (Galanin peptides): listed by NicheNet v1; predicted
50. Glycine: listed by MetaLinksDB; metabolite binding; score 283
51. HEBP1 (Heme-binding protein 1): listed by NicheNet v1; predicted
52. Histamine: listed by MetaLinksDB; metabolite binding; score 954; metabolite activation
53. INSL5 (Insulin-like peptide INSL5): listed by NicheNet v1; predicted
54. KNG1 (Kininogen-1): listed by NicheNet v1; predicted
55. MG(0:0/20:4(5Z,8Z,11Z,14Z)/0:0): listed by MetaLinksDB; metabolite binding; score 910
56. Menthol: listed by MetaLinksDB; metabolite binding; score 800; metabolite activation
57. Meperidine: listed by MetaLinksDB; metabolite binding; score 943; metabolite activation
58. NMS (Neuromedin-S): listed by NicheNet v1; predicted
59. NMU (Neuromedin-U): listed by NicheNet v1; predicted
60. NPB (Neuropeptide B): listed by NicheNet v1; predicted
61. NPW (Neuropeptide W): listed by NicheNet v1; predicted
62. NPY (Pro-neuropeptide Y): listed by NicheNet v1; predicted
63. Norepinephrine: listed by MetaLinksDB; metabolite binding; score 956
64. Nortriptyline: listed by MetaLinksDB; metabolite binding; score 286
65. Oxymetazoline: listed by MetaLinksDB; metabolite binding; score 270
66. PA(16:0/16:0): listed by MetaLinksDB; metabolite binding; score 322
67. PE(16:0/16:0): listed by MetaLinksDB; metabolite binding; score 322
68. PF4 (Platelet factor 4): listed by NicheNet v1; predicted
69. PMCH (Pro-MCH): listed by NicheNet v1; predicted
70. PNOC (Prepronociceptin): listed by NicheNet v1; predicted
71. PPBP (Platelet basic protein): listed by NicheNet v1; predicted
72. PPY (Pancreatic polypeptide prohormone): listed by NicheNet v1; predicted
73. PYY (Peptide YY): listed by NicheNet v1; predicted
74. Palmitic acid: listed by MetaLinksDB; metabolite binding; score 567; metabolite activation
75. Polyoxyethylene 40 monostearate: listed by MetaLinksDB; metabolite binding; score 287
76. Prazosin: listed by MetaLinksDB; metabolite binding; score 366
77. Progesterone: listed by MetaLinksDB; metabolite binding; score 835; metabolite activation
78. Prostaglandin E1: listed by MetaLinksDB; metabolite binding; score 271
79. Prostaglandin E2: listed by MetaLinksDB; metabolite binding; score 928
80. RLN3 (Relaxin-3): listed by NicheNet v1; predicted
81. Retinal: listed by MetaLinksDB; metabolite binding; score 322
82. SAA1 (Serum amyloid A-1 protein): listed by NicheNet v1; predicted
83. SST (Somatostatin): listed by NicheNet v1; predicted
84. Serotonin: listed by MetaLinksDB; metabolite binding; score 928
85. Tamsulosin: listed by MetaLinksDB; metabolite binding; score 325
86. Thioproperazine: listed by MetaLinksDB; metabolite binding; score 275
87. Thymidine: listed by MetaLinksDB; metabolite binding; score 205
88. Trazodone: listed by MetaLinksDB; metabolite binding; score 209
89. Trehalose: listed by MetaLinksDB; metabolite binding; score 322
90. Valsartan: listed by MetaLinksDB; metabolite binding; score 417; metabolite activation
91. beta-Ionone: listed by MetaLinksDB; metabolite binding; score 322
92. p-Menthan-3-ol: listed by MetaLinksDB; metabolite binding; score 800; metabolite activation

Receptor: OPRK1
Protein name: Kappa-type opioid receptor